# formyl-CoA:oxalate CoA-transferase
KEGG reaction R07290

## Equation
Formyl-CoA + Oxalate <=> Formate + Oxalyl-CoA

## Compounds
* Formate (C00058, CH2O2)
* Oxalate (C00209, C2H2O4)
* Oxalyl-CoA (C00313, C23H36N7O19P3S)
* Formyl-CoA (C00798, C22H36N7O17P3S)

## Substrate-product pairs
* Oxalate / Oxalyl-CoA (RC00179)
* Formate / Formyl-CoA (RC00320)

## Pathways
* Glyoxylate and dicarboxylate metabolism (map00630)
* Metabolic pathways (map01100)

## Enzymes
* formyl-CoA transferase (EC 2.8.3.16)

## Orthologs
* formyl-CoA transferase (frc, K07749): E. coli frc

## Cross-references
* RHEA: 16548
